Caption: The formation of reactive carbon species. (a) Representative reactive carbon-containing species and their formation pathways. (b) Proposed reaction process on ZnO loaded with Au cocatalyst (left) and on ZnO loaded with Pt cocatalyst (right). This mechanism is based on DFT calculation, in which only the model of ZnO was used to simplify the calculation process. Adapted with permission from ref (). Copyright 2025 Springer Nature. (c) Proposed reaction pathway for the light-driven OCM to C2H6 product over Au/BiOx-TiO2. Adapted with permission from ref (). Copyright 2024 The American Association for the Advancement of Science
Paper: Controlling Photocatalytic
Methane Conversion Pathways:
Challenges and Future Directions. Yingying Fan, et al. ACS Cent Sci. 2026 Apr 09;12(5). PMC13232874, F3
Pathway figure: Formation of reactive carbon species
